katX
Bacillus subtilis 168, DBTBS 4.1

Genes
Genes Synonyms Direction Genome position Function COG ID
katX yxlI + 3964997..3966640 COG0753P

Operon evidence: Northern blotting (1.8 kb transcript)
Reference: Petersohn A, et al. (1999), Yoshida K, et al. (2000)

Promoters

Binding factor Regulation Location Absolute position Binding seq.(cis-element) Experimental evidence
RsfA Positive ND ND ND Juan Wu L, et al. (2000): RG DB
SigB Promoter -47:+7 3964926..3964979 AAAAAAACGGCTGTTTTAAAATCTTTCCATTCAGGGAATATTGTTACCGTTCAA Petersohn A, et al. (1999): NB PE DB 2D-PAGE
SigF Promoter -39:+3 3964935..3964976 GCTGTTTTAAAATCTTTCCATTCAGGGAATATTGTTACCGTT Bagyan I, et al. (1998): PE RG
Petersohn A, et al. (1999): 2D-PAGE

Terminator

Terminator sequence Absolute position Position from stop codon Free energy [kcal/mol] Downstream of
GCGAACAGGGCTTTTTTAGAAGCCCTGTTTTTTTATTTTTCT
     >>>>>>>>>    <<<<<<<<<
3966651..3966672
11..32
-17.7
katX
